An enzyme

[Reaction]
- phenylglyoxylyl-CoA + H2O = phenylglyoxylate + CoA

[Reactions in KEGG]
- Phenylglyoxylyl-CoA + H2O <=> alpha-Oxo-benzeneacetic acid + CoA (R07294)

[Substrates]
- phenylglyoxylyl-CoA; H2O

[Products]
- phenylglyoxylate; CoA

[Pathways]
- Phenylalanine metabolism (map00360)
- Metabolic pathways (map01100)

This enzyme is phenylacetyl-CoA hydrolase.
EC 3.1.2.25
Class: Hydrolases > Acting on ester bonds > Thioester hydrolases
Systematic name: phenylglyoxylyl-CoA hydrolase

[Comment]
- This is the second step in the conversion of phenylacetyl-CoA to phenylglyoxylate, the first step being carried out by EC 1.17.5.1, phenylacetyl-CoA dehydrogenase.

[Orthologs]
- phenylacetyl-CoA:acceptor oxidoreductase (padB, K18361)

[History]
- EC 3.1.2.25 created 2004

[References]
- Rhee SK and Fuchs G. Phenylacetyl-CoA:acceptor oxidoreductase, a membrane-bound molybdenum-iron-sulfur enzyme involved in anaerobic metabolism of phenylalanine in the denitrifying bacterium Thauera aromatica. Eur J Biochem 262:507-15 (1999) PMID:10336636
- Schneider S and Fuchs G. Phenylacetyl-CoA:acceptor oxidoreductase, a new alpha-oxidizing enzyme that produces phenylglyoxylate. Assay, membrane localization, and differential production in Thauera aromatica. Arch Microbiol 169:509-16 (1998) PMID:9575237
